MNXR169635: reaction in the MetaNetX namespace

Reaction: Na(+) (MNXM27) [side 1] + serotonin (MNXM357) [side 1] + chloride (MNXM735978) [side 1] = Na(+) (MNXM27) [side 2] + serotonin (MNXM357) [side 2] + chloride (MNXM735978) [side 2]
Mass and charge balanced. Transport between compartments.
Compounds:
- Na(+) (MNXM27; chebi:29101), Na, charge 1, SMILES [Na+]
- serotonin (MNXM357; chebi:350546), C10H13N2O, charge 1, SMILES [NH3+]CCC1=CNC2=C1C=C(O)C=C2
- chloride (MNXM735978; chebi:17996), Cl, charge -1, SMILES [Cl-]

The same reaction in each source database:
- Rhea 51196: serotonin(out) + chloride(out) + Na(+)(out) = serotonin(in) + chloride(in) + Na(+)(in)
